WRN in DNA damage repair
Synthetic Lethality‐Based Targets and Their Exploration in Tumour Combination Strategies. Lingya Wu, et al. J Cell Mol Med. 2025 Aug;29(16). PMC12381573, F4

The role of WRN in DNA damage repair. WRN is involved in multiple biological activities during genome maintenance. In the BER pathway, WRN mainly participates in the long‐patch BER pathway, where it interacts with DNA polymerase β (Polβ), flap endonuclease 1 (FEN1) and proliferating cell nuclear antigen (PCNA). When confronted with double‐strand breaks (DSBs), WRN makes a decision among HRR, c‐NHEJ, and alt‐NHEJ. Among these pathways, WRN prefers c‐NHEJ. WRN inhibits the MRE11‐RAD50‐NBS1 complex (MRN complex) and the C‐terminal binding protein interacting protein (CtIP), both of which are integral to alt‐NHEJ and HRR processes. CDK1 can phosphorylate WRN to reverse its inhibitory effect on MRN and CtIP. Conversely, in c‐NHEJ, WRN not only physically interacts with the Ku70/80 complex but is also activated by this complex. WRN's exonuclease activity is critical for DSB repair because it can process DNA ends to generate substrates suitable for the XRCC4‐DNA ligase IV complex. Furthermore, in the HRR pathway, WRN interacts with DNA2 and BRCA1 to process and resect DNA ends. Created with BioRender.com

Automatic matches of the figure's words to Homo sapiens gene names (unchecked): WRN, POLB, POLL, PCNA, LIG3, FEN1, LIG4, DNA2, BRCA1, RAD51, CDK1, LIG1
